EC 3.2.1.176: cellulose 1,4-beta-cellobiosidase (reducing end) (BRENDA) (part 3 of 6)

Guo, J.; Catchmark, J.M. Binding specificity and thermodynamics of cellulose-binding modules from Trichoderma reesei Cel7A and Cel6A (2013), Biomacromolecules, 14, 1268-1277.
Organisms: Trichoderma reesei
Protein: cel7a (G0RVK1) (i.e. Hypocrea jecorina)
Substrates and products: binding properties between the cellulose binding module Cel7A and cellulose substrates, e.g. crystalline cellulose, microcrystalline cellulose Avicel PH101, partially crystalline cellulose, and phosphoric acid swollen amorphous cellulose, thermodynamics, overview. Binding between cellulose binding module CBMCel7A and cellulose to some extent relates to the crystallinity of cellulose
pH optimum: 5.5 (assay at)
Temperature optimum: 25 °C (assay at)
Names used: Cel7A

Zhang, J.; Viikari, L. Xylo-oligosaccharides are competitive inhibitors of cellobiohydrolase I from Thermoascus aurantiacus (2012), Biores. Technol., 117, 286-291.
Organisms: Thermoascus aurantiacus
Substrates and products: 4-methylumbelliferyl-beta-D-lactoside + H2O -> 4-methylumbelliferone + lactose; avicel + H2O -> cellobiose + ?; nanocellulose + H2O -> cellobiose + ?; wheat straw + H2O -> cellobiose + ?
Inhibitors (-): xylobiose (strong competitive inhibitor); xylotriose (strong competitive inhibitor)
KM: 0.00187 mM for 4-methylumbelliferyl-beta-D-lactoside (at pH 5.0 and 50°C)
Names used: CBHI; Cel7A; cellobiohydrolase I

Rahikainen, J.L.; Moilanen, U.; Nurmi-Rantala, S.; Lappas, A.; Koivula, A.; Viikari, L.; Kruus, K. Effect of temperature on lignin-derived inhibition studied with three structurally different cellobiohydrolases (2013), Biores. Technol., 146, 118-125.
Organisms: Rasamsonia emersonii, Trichoderma reesei
Natural substrates and products: cellulose + H2O -> cellobiose + ? [Trichoderma reesei, Rasamsonia emersonii]
Substrates and products: avicel + H2O -> ? [Trichoderma reesei, Rasamsonia emersonii]; wheat straw + H2O -> ? [Trichoderma reesei, Rasamsonia emersonii]
Inhibitors (-): lignin (increase in temperature from 45 to 65°C increases the inhibitory effect of lignin) [Rasamsonia emersonii, Trichoderma reesei]
Cloning: expressed in Saccharomyces cerevisiae [Trichoderma reesei, Rasamsonia emersonii]
Purification: HiTrap phenyl column chromatography and Superdex 200 gel filtration [Trichoderma reesei, Rasamsonia emersonii]
Names used: CBH Ib [Rasamsonia emersonii]; CBHI [Trichoderma reesei]; Cel7A [Trichoderma reesei, Rasamsonia emersonii]; cellobiohydrolase [Trichoderma reesei, Rasamsonia emersonii]

Wahlstroem, R.; Rahikainen, J.; Kruus, K.; Suurnaekki, A. Cellulose hydrolysis and binding with Trichoderma reesei Cel5A and Cel7A and their core domains in ionic liquid solutions (2014), Biotechnol. Bioeng., 111, 726-733.
Organisms: Trichoderma reesei
Protein: cel7a (G0RVK1)
Substrates and products: 4-methylumbelliferyl-beta-D-lactoside + H2O -> 4-methylumbelliferol + D-lactose; microcrystalline cellulose + H2O -> ?; enzyme Cel7A hydrolyses the cellulose from the reducing chain end in a processive manner
Inhibitors (-): 1,3-dimethylimidazolium dimethylphosphate (complete inhibition at 30% v/v, ionic liquids inactivate cellulases, the enzyme is sensitive against 1,3-dimethylimidazolium dimethylphosphate and 1-ethyl-3-methylimidazolium acetate, effects on cellulase substrate binding, overview); 1-ethyl-3-methylimidazolium acetate (complete inhibition at 30% v/v, ionic liquids inactivate cellulases, the enzyme is sensitive against 1,3-dimethylimidazolium dimethylphosphate and 1-ethyl-3-methylimidazolium acetate, effects on cellulase substrate binding, overview)
Function: the core domain is able to bind tightly to cellulose, even in absence of the carbohydrate-binding module. Family 1 carbohydrate-binding modules are small wedge-shaped domains with a rough and a flat face. Carbohydrate-binding module interaction with crystalline cellulose surfaces takes place through three tyrosine residues aligned on the flat face forming hydrogen bonds with the cellulose substrate
pH optimum: 5 (assay at)
Temperature optimum: 45 °C (assay at)
Names used: Cel7A; cellobiohydrolase

Dana, C.M.; Dotson-Fagerstrom, A.; Roche, C.M.; Kal, S.M.; Chokhawala, H.A.; Blanch, H.W.; Clark, D.S. The importance of pyroglutamate in cellulase Cel7A (2014), Biotechnol. Bioeng., 111, 842-847.
Organisms: Rasamsonia emersonii
Inhibitors (-): Cel7A tends to be strongly inhibited by its reaction products, is only moderately stable, and has a narrow pH range for activity
Specific activity: melting temperatures, recombinant expression in Saccharomyces cerevisiae and in Neurospora crassa. The Cel7A expressed in Neurospora crassa has a by 10°C higher melting temperature and higher specific activity than the Cel7A expressed in Saccharomyces cerevisiae
Post-translational modification: N-terminal glutamine cyclization in the Cel7A improves the properties of the enzyme concering thermal stability and enzyme activity
Thermal stability: 64.2-74.7 °C (melting tempeartures, recombinant expression in Saccharomyces cerevisiae and in Neurospora crassa. The Cel7A expressed in Neurospora crassa has a by 10°C higher melting temperature and higher specific activity than the Cel7A expressed in Saccharomyces cerevisiae)
Cloning: recombinant expression of C-terminally His6-tagged enzyme in Saccharomyces cerevisiae, and expression in Neurospora crassa using an Neurospora crassa codon bias and Neurospora crassa CBHI signal peptide and cloned in pCSR1:GPD vector, which directs gene integration to the csr-1 locus. Gene expression is promoted by the constitutive Myceliophthora thermophila gpdA promoter. The Cel7A expressed in Neurospora crassa has a higher melting temperature and higher specific activity than the Cel7A expressed in Saccharomyces cerevisiae. The underlying cause of this disparity is the lack of N-terminal glutamine cyclization in the Cel7A expressed in Saccharomyces cerevisiae. Treating the enzyme in vitro with glutaminyl cyclase improves the properties of Cel7A expressed in Saccharomyces cerevisiae to match those of Cel7A expressed in Neurospora crassa
Purification: recombinant C-terminally His6-tagged enzyme from Saccharomyces cerevisiae by anion exchange chromaatography and dialysis, recombinant enzyme from Neurospora crassa by ammonium sulfate fractionation, gel filtration, anion exchange chromatography and dialysis
Names used: Cel7A

Colussi, F.; Garcia, W.; Rosseto, F.; De Mello, B.; De Oliveira Neto, M.; Polikarpov, I. Effect of pH and temperature on the global compactness, structure, and activity of cellobiohydrolase Cel7A from Trichoderma harzianum (2012), Eur. Biophys. J., 41, 89-98.
Organisms: Trichoderma harzianum
Protein: cbh1 (Q9P8P3)
Substrates and products: Avicel PH-101 + H2O -> ?; crystalline cellulose + H2O -> ?
Function: metabolism (the cellobiohydrolase Cel7A is the major component of total extract produced by Trichoderma and is the key enzyme for efficient degradation of crystalline cellulose); tertiary structure analysis at different pH values, small-angle X-ray scattering, overview
pH optimum: 5 (recombinant enzyme)
pH range: 3-6 (recombinant enzyme, activity range, 76% of maximal activity at pH 3..0, inactive at pH 7.0, profile overview)
Temperature optimum: 50 °C (recombinant enzyme)
Temperature range: 20-70 °C (recombinant enzyme, activity range, profile overview)
Thermal stability: cellobiose-binding influences the enzyme's thermal stability; 55-70 °C (thermal unfolding behavior of Th Cel7A is found to be a two-step process at pH 5.0. The first step leads to the formation of molten globule-like states between 55°C and 65°C, followed by a second step that was due to the unfolding of the molten globule-like state at temperatures above 70°C)
Names used: Cel7A; cellobiohydrolase; ThCel7A

Textor, L.C.; Colussi, F.; Silveira, R.L.; Serpa, V.; de Mello, B.L.; Muniz, J.R.; Squina, F.M.; Pereira, N.; Skaf, M.S.; Polikarpov, I. Joint X-ray crystallographic and molecular dynamics study of cellobiohydrolase I from Trichoderma harzianum: deciphering the structural features of cellobiohydrolase catalytic activity (2013), FEBS J., 280, 56-69.
Organisms: Trichoderma harzianum, Trichoderma harzianum IOC 3844
Protein: cbh1 (Q9P8P3) [Trichoderma harzianum, Trichoderma harzianum IOC 3844]
Natural substrates and products: cellulose + H2O -> cellobiose + ? [Trichoderma harzianum, Trichoderma harzianum IOC 3844]
Substrates and products: 2-chloro-4-nitrophenyl beta-D-lactoside + H2O -> 2-chloro-4-nitrophenol + lactose [Trichoderma harzianum]; 2-chloro-4-nitrophenyl-beta-lactoside + H2O -> 2-chloro-4-nitrophenol + lactose [Trichoderma harzianum, Trichoderma harzianum IOC 3844]; 4-nitrophenyl beta-D-cellobioside + H2O -> 4-nitrophenol + cellobiose [Trichoderma harzianum, Trichoderma harzianum IOC 3844]; 4-nitrophenyl D-cellobioside + H2O -> 4-nitrophenol + D-cellobiose [Trichoderma harzianum, Trichoderma harzianum IOC 3844]; avicel + H2O -> ? [Trichoderma harzianum, Trichoderma harzianum IOC 3844]; bacterial microcrystalline cellulose + H2O -> ? (best substrate) [Trichoderma harzianum, Trichoderma harzianum IOC 3844]; carboxymethyl cellulose + H2O -> ? (worst substrate) [Trichoderma harzianum, Trichoderma harzianum IOC 3844]; the enzyme is efficient in hydrolyzing crystalline cellulosic substrates, such as Avicel and Sigmacell 20, but is not effective in the hydrolysis of substituted substrates, such as caboxymethyl cellulose [Trichoderma harzianum, Trichoderma harzianum IOC 3844]; sigmacell 20 + H2O -> ? [Trichoderma harzianum, Trichoderma harzianum IOC 3844]
Inhibitors (-): cellobiose (competitive inhibition; competitive inhibition) [Trichoderma harzianum]
Ki: 0.02 mM for cellobiose (pH 5.0, 50°C) [Trichoderma harzianum]; 7.2 mM for cellobiose (50 mM sodium acetate buffer, pH 5.0, at 50°C) [Trichoderma harzianum]
IC50: 7.2 mM for cellobiose (pH 5.0, 50°C) [Trichoderma harzianum]
KM: 3.4 mM for 4-nitrophenyl D-cellobioside (pH 5.0, 50°C) [Trichoderma harzianum]; 3.4 mM for 4-nitrophenyl beta-D-cellobioside (50 mM sodium acetate buffer, pH 5.0, at 50°C) [Trichoderma harzianum]; 3.7 mM for 2-chloro-4-nitrophenyl-beta-lactoside (pH 5.0, 50°C) [Trichoderma harzianum]; 3.7 mM for 2-chloro-4-nitrophenyl beta-D-lactoside (50 mM sodium acetate buffer, pH 5.0, at 50°C) [Trichoderma harzianum]
kcat: 0.39 s-1 for 4-nitrophenyl D-cellobioside (pH 5.0, 50°C) [Trichoderma harzianum]; 0.39 s-1 for 4-nitrophenyl beta-D-cellobioside (50 mM sodium acetate buffer, pH 5.0, at 50°C) [Trichoderma harzianum]; 0.74 s-1 for 2-chloro-4-nitrophenyl-beta-lactoside (pH 5.0, 50°C) [Trichoderma harzianum]; 0.74 s-1 for 2-chloro-4-nitrophenyl beta-D-lactoside (50 mM sodium acetate buffer, pH 5.0, at 50°C) [Trichoderma harzianum]
Function: metabolism (Trichoderma harzianum secretes an effective and well-balanced enzymatic system that is able to completely hydrolyze cellulosic substrates into monomeric glucose) [Trichoderma harzianum]; cellobiohydrolase I has a shortened loop at the entrance of the cellulose-binding tunnel, the flexibility of Tyr260 is enhanced as a result of the short side-chains of adjacent Val216 and Ala384 residues and creates an additional gap at the side face of the catalytic tunnel. A larger flexibility in this region might facilitate the entry of the substrate into the tight binding tunnel of the enzyme. Structure analysis and molecular dynamics simulations, overview [Trichoderma harzianum]
Post-translational modification: glycoprotein (predicted N-glycosylation sites at N126, N283 and N397 and the O-glycosylated linker, structure, overview) [Trichoderma harzianum]
Subunits: enzyme molecular surface and structure analysis, overview [Trichoderma harzianum]
pH optimum: 5 (assay at) [Trichoderma harzianum]
Temperature optimum: 50 °C (assay at) [Trichoderma harzianum]
Names used: Cel7A [Trichoderma harzianum]; cellobiohydrolase I [Trichoderma harzianum]

Knott, B.C.; Haddad Momeni, M.; Crowley, M.F.; Mackenzie, L.F.; Goetz, A.W.; Sandgren, M.; Withers, S.G.; Stahlberg, J.; Beckham, G.T. The mechanism of cellulose hydrolysis by a two-step, retaining cellobiohydrolase elucidated by structural and transition path sampling studies (2014), J. Am. Chem. Soc., 136, 321-329.
Organisms: Trichoderma reesei
Protein: cbh1 (P62694) (formerly Trichoderma reesei)
Natural substrates and products: cellulose + H2O -> cellobiose + ?
Substrates and products: cellononaose + H2O -> ?
Crystal structure: bound to cellononaose, hanging drop vapor diffusion method
Names used: Cel7A; cellobiohydrolase

Cruys-Bagger, N.; Elmerdahl, J.; Praestgaard, E.; Tatsumi, H.; Spodsberg, N.; Borch, K.; Westh, P. Pre-steady-state kinetics for hydrolysis of insoluble cellulose by cellobiohydrolase Cel7A (2012), J. Biol. Chem., 287, 18451-18458.
Organisms: Trichoderma reesei
Substrates and products: 4-nitrophenyl beta-D-lactopyranoside + H2O -> 4-nitrophenol + D-lactose; cellulose + H2O -> ? (hydrolysis of amorphous cellulose by different concentrations of enzyme using a cellobiose dehydrogenase biosensor, the enzyme TrCel7A is a retaining cellulase and therefore produces solely the beta-anomer)
pH optimum: 5 (assay at)
Temperature optimum: 50 °C (assay at)
Names used: Cel7A; cellobiohydrolase; exo-acting cellulase

Nakamura, A.; Tsukada, T.; Auer, S.; Furuta, T.; Wada, M.; Koivula, A.; Igarashi, K.; Samejima, M. The tryptophan residue at the active site tunnel entrance of Trichoderma reesei cellobiohydrolase Cel7A is important for initiation of degradation of crystalline cellulose (2013), J. Biol. Chem., 288, 13503-13510.
Organisms: Trichoderma reesei, Trichoderma reesei ALKO 3413
Protein: cel7a (G0RVK1) (cel7a (G0RVK1): gene cel7A) [Trichoderma reesei]
Natural substrates and products: the enzyme has the ability to degrade highly crystalline cellulose. The catalytic domain and the cellulose-binding domain are both necessary for full activity on crystalline substrates [Trichoderma reesei]
Substrates and products: 4-methylumbelliferyl beta-D-cellobioside + H2O -> 4-methylumbelliferone + cellobiose [Trichoderma reesei, Trichoderma reesei ALKO 3413]; 4-methylumbelliferyl beta-D-lactopyranoside + H2O -> 4-methylumbelliferone + lactose [Trichoderma reesei, Trichoderma reesei ALKO 3413]; 4-methylumbelliferyl beta-D-lactoside + H2O -> 4-methylumbelliferol + D-lactose [Trichoderma reesei]; crystalline cellulose + H2O -> ? (the enzyme shows processive hydrolysis by the catalytic domain and a sliding movement of single enzyme molecules on a highly crystalline cellulose surface, the cellulose-binding domain is unnecessary for the sliding movement, real-time monitoring by high-speed atomic force microscope) [Trichoderma reesei]; highly crystalline cellulose + H2O -> cellobiose [Trichoderma reesei, Trichoderma reesei ALKO 3413]; comparison of activities of the wild-type and mutangt W40A enzymes (with and without the cellulose-binding domain) for various substrates, overview [Trichoderma reesei]; phosphoric acid-swollen cellulose + H2O -> cellobiose [Trichoderma reesei, Trichoderma reesei ALKO 3413]
Inhibitors (-): 4-methylumbelliferyl beta-D-lactoside substrate inhibition [Trichoderma reesei]
KM: Michaelis-Menten kinetic [Trichoderma reesei]; 0.293 mM for 4-methylumbelliferyl beta-D-lactoside (pH 5.0, 27°C, recombinant mutant W40A enzyme catalytic domain) [Trichoderma reesei]; 0.318 mM for 4-methylumbelliferyl beta-D-lactopyranoside (mutant enzyme W40A, at pH 5.0 and 27°C) [Trichoderma reesei]; 0.318 mM for 4-methylumbelliferyl beta-D-lactoside (pH 5.0, 27°C, recombinant mutant W40A enzyme) [Trichoderma reesei]; 0.335 mM for 4-methylumbelliferyl beta-D-lactoside (pH 5.0, 27°C, recombinant wild-type enzyme catalytic domain) [Trichoderma reesei]; 0.358 mM for 4-methylumbelliferyl beta-D-lactoside (pH 5.0, 27°C, recombinant wild-type enzyme) [Trichoderma reesei]; 0.358 mM for 4-methylumbelliferyl beta-D-lactopyranoside (wild type enzyme, at pH 5.0 and 27°C) [Trichoderma reesei]
kcat: 0.33 s-1 for 4-methylumbelliferyl beta-D-lactopyranoside (mutant enzyme W40A, at pH 5.0 and 27°C) [Trichoderma reesei]; 0.33 s-1 for 4-methylumbelliferyl beta-D-lactoside (pH 5.0, 27°C, recombinant mutant W40A enzyme) [Trichoderma reesei]; 0.361 s-1 for 4-methylumbelliferyl beta-D-lactoside (pH 5.0, 27°C, recombinant mutant W40A enzyme catalytic domain) [Trichoderma reesei]; 0.415 s-1 for 4-methylumbelliferyl beta-D-lactoside (pH 5.0, 27°C, recombinant wild-type enzyme catalytic domain) [Trichoderma reesei]; 0.49 s-1 for 4-methylumbelliferyl beta-D-lactopyranoside (wild type enzyme, at pH 5.0 and 27°C) [Trichoderma reesei]; 0.492 s-1 for 4-methylumbelliferyl beta-D-lactoside (pH 5.0, 27°C, recombinant wild-type enzyme) [Trichoderma reesei]
kcat/KM: 1.03 mM-1 s-1 for 4-methylumbelliferyl beta-D-lactopyranoside (mutant enzyme W40A, at pH 5.0 and 27°C) [Trichoderma reesei]; 1.03 mM-1 s-1 for 4-methylumbelliferyl beta-D-lactoside (pH 5.0, 27°C, recombinant mutant W40A enzyme) [Trichoderma reesei]; 1.23 mM-1 s-1 for 4-methylumbelliferyl beta-D-lactoside (pH 5.0, 27°C, recombinant mutant W40A enzyme catalytic domain) [Trichoderma reesei]; 1.23 mM-1 s-1 for 4-methylumbelliferyl beta-D-lactoside (pH 5.0, 27°C, recombinant wild-type enzyme catalytic domain) [Trichoderma reesei]; 1.37 mM-1 s-1 for 4-methylumbelliferyl beta-D-lactoside (pH 5.0, 27°C, recombinant wild-type enzyme) [Trichoderma reesei]; 1.37 mM-1 s-1 for 4-methylumbelliferyl beta-D-lactopyranoside (wild type enzyme, at pH 5.0 and 27°C) [Trichoderma reesei]
Function: evolution (the enzyme belongs to the glycoside hydrolase family 7, GH7) [Trichoderma reesei]; malfunction (mutation of Trp40 at the entrance of the catalytic tunnel drastically decreases the ability to degrade crystalline cellulose. Inactive mutant enzyme does not slide on a cellulose surface) [Trichoderma reesei]; three-dimensional structure of the catalytic domain of TrCel7A cellobiohydrolase, Trp40 is involved in recruiting individual substrate chains into the active site tunnel to initiate processive hydrolysis, molecular dynamics simulation study, overview. The reducing end glucose unit is effectively loaded into the active site ofWTcat, but not into that of W40Acat, when the simulation is started from subsite-7 [Trichoderma reesei]
Variants: W40A (mutation of Trp40 at the entrance of the catalytic tunnel drastically decreases the ability to degrade crystalline cellulose. Comparison of activities of the wild-type and mutant W40A enzymes (with and without the cellulose-binding domain) for various substrates, overview) [Trichoderma reesei]; W40A (the mutation causes a loss of crystalline cellulose-degrading ability. The mutant shows reduced specific activity for crystalline cellulose and diffused the cellulose chain from the entrance of the active site tunnel) [Trichoderma reesei]
Subunits: three-dimensional structure of the catalytic domain of TrCel7A cellobiohydrolase, overview [Trichoderma reesei]
pH optimum: 5-6 (assay at) [Trichoderma reesei]
Cloning: expressed in Escherichia coli strain DH5alpha [Trichoderma reesei]; gene cel7A, recombinant expression of wild-type and mutant W40A enzymes under the control of its own promoter in Trichoderma reesei strain ALKO 3413 lacking the genes encoding for endogenous Cel7A and Cel7B [Trichoderma reesei]
Purification: Bio-Gel P-6 gel filtration, DEAE-Sepharose column chromatography and phenyl Sepharose column chromatography [Trichoderma reesei]; recombinant -type and mutant W40A enzymes from Trichoderma reesei strain ALKO 3413 culture filtrate by gel filtration, anion exchange, hydrophobic interaction, and affinity chromatography [Trichoderma reesei]
Names used: Cel7A [Trichoderma reesei]; cellobiohydrolase [Trichoderma reesei]

Momeni, M.H.; Payne, C.M.; Hansson, H.; Mikkelsen, N.E.; Svedberg, J.; Engstroem, A.; Sandgren, M.; Beckham, G.T.; Stahlberg, J. Structural, biochemical, and computational characterization of the glycoside hydrolase family 7 cellobiohydrolase of the tree-killing fungus Heterobasidion irregulare (2013), J. Biol. Chem., 288, 5861-5872.
Organisms: Heterobasidion irregulare, Heterobasidion irregulare TC-32-1
Protein: I1SB08 [Heterobasidion irregulare, Heterobasidion irregulare TC-32-1]
Natural substrates and products: cellulose + H2O -> cellobiose + ? [Heterobasidion irregulare, Heterobasidion irregulare TC-32-1]
Substrates and products: 4-methylumbelliferyl beta-D-lactopyranoside + H2O -> 4-methylumbelliferone + lactose [Heterobasidion irregulare, Heterobasidion irregulare TC-32-1]
Subunits: x * 50000, SDS-PAGE [Heterobasidion irregulare]
Molecular weight: 50000 Da (x * 50000, SDS-PAGE) [Heterobasidion irregulare]
pH optimum: 4 [Heterobasidion irregulare]
pH range: 3-6 (about 65% activity at pH 3.0, 71% activity at pH 5.0, 23% activityat pH 6.0) [Heterobasidion irregulare]
Temperature optimum: 45 °C [Heterobasidion irregulare]
Temperature range: 30-50 °C (about 45% activity at 30°C, about 19% activity at 50°C) [Heterobasidion irregulare]
Crystal structure: hanging drop vapor diffusion method, apoenzyme using 20 mM MgCl2, 0.1 M HEPES, pH 7.5, 22% (w/v) polyacrylic acid 5100 sodium salt, or in complex with thio-beta-D-xylopentaose using 20mM MgCl2, 0.1 M HEPES, pH 7.7, 15-22% (w/v) polyethylene glycol 3350 [Heterobasidion irregulare]
Purification: anion exchange column chromatography and gel filtration [Heterobasidion irregulare]
Names used: Cel7A [Heterobasidion irregulare]; cellobiohydrolase [Heterobasidion irregulare]

Kari, J.; Olsen, J.; Borch, K.; Cruys-Bagger, N.; Jensen, K.; Westh, P. Kinetics of cellobiohydrolase (Cel7A) variants with lowered substrate affinity (2014), J. Biol. Chem., 289, 32459-32468.
Organisms: Trichoderma reesei
Protein: cel7a (G0RVK1) (an anamorph of the fungus Hypocrea jecorina, gene cel7A)
Natural substrates and products: Avicel PH 101 + H2O -> ? (cellobiose production is monitored by an amperometric enzyme biosensor based on cellobiose dehydrogenase from Phanerochaete chrysosporium adsorbed onto the surface of a benzoquinone-modified carbon paste electrode); cellulose + H2O -> ? (cellobiohydrolases are exo-active glycosyl hydrolases that processively convert cellulose to soluble sugars, typically cellobiose. Occuring opposite effects on binding and activity by the enzyme can be reconciled if the rate-limiting step is after the catalysis (i.e. in the dissociation process), analysis of the rate-limiting step for cellobiohydrolases, overview)
KM: comparative analysis of steady-state kinetics, adsorption, and processivity for wild-type enzyme and the W38A variant, full-length enzymes and catalytic domains with substrate Avicel PH 101, detailed overiew
Function: enzyme and catalytic tunnel structure, overview
Variants: W38A (site-directed mutagenesis, Trp38 in the middle of the active tunnel is replaced with an alanine. This mutation weakens complex formation, and the population of substrate-bound W38A is only about half of the wild-type. Nevertheless, the maximal, steady-state rate is twice as high for the variant enzyme compared to the wild-type enzyme)
pH optimum: 5 (assay at)
Temperature optimum: 25 °C (assay at)
Cloning: gene cel7A, heterologous expression of wild-type and mutant enzymes in Aspergillus oryzae
Names used: Cel7A; cellobiohydrolase

Xu, L.; Shen, Y.; Hou, J.; Peng, B.; Tang, H.; Bao, X. Secretory pathway engineering enhances secretion of cellobiohydrolase I from Trichoderma reesei in Saccharomyces cerevisiae (2014), J. Biosci. Bioeng., 117, 45-52.
Organisms: Trichoderma reesei
Protein: cel7a (G0RVK1) (cel7a (G0RVK1): gene cel7AF)
Natural substrates and products: phosphoric acid swollen cellulose + H2O -> cellobiose
Substrates and products: 4-methylumbelliferyl beta-D-cellobioside + H2O -> 4-methylumbelliferone + beta-D-cellobiose; 4-nitrophenyl beta-D-cellobioside + H2O -> 4-nitrophenol + D-cellobiose
Activators (+): overexpression of the protein disulfide isomerase Sc-PDI1 and the plasma membrane targeting soluble N-ethylmaleimide-sensitive factor attachment protein receptor Sc-SSO1, and disruption of the sorting receptor Sc-VPS10 and a Ca2D/Mn2D ATPase Sc-PMR1, improve respectively the extracellular Tr-Cel7A activities
Localisation: extracellular
Post-translational modification: glycoprotein
Variants: secretory pathway engineering, including protein folding, disulfide bond formation, and protein trafficking and sorting, enhances secretion of cellobiohydrolase I, with its native signal peptide, from Trichoderma reesei in Saccharomyces cerevisiae. Overexpression of the protein disulfide isomerase Sc-PDI1 and the plasma membrane targeting soluble N-ethylmaleimide-sensitive factor attachment protein receptor Sc-SSO1, and disruption of the sorting receptor Sc-VPS10 and a Ca2+/Mn2+ ATPase Sc-PMR1, improve respectively the extracellular Tr-Cel7A activities. The extracellular activities of the quadruple-modified strain using 4-nitrophenyl-beta-D-cellobioside and phosphoric acid swollen cellulose as the substrates, respectively, are 3.9fold and 1.3fold higher than that of the reference cel7AF strain, detailed overview
Cloning: expressed in Saccharomyces cerevisiae strain CEN.PK102-3A; gene cel7AF, recombinant expression of extracellular C-terminally FLAG-tagged enzyme with its native signal peptide in Saccharomyces cerevisiae strain CEN.PK102-3, the enzyme is secreted to the culture medium
Names used: Cel7A; cellobiohydrolase I; Tr-Cel7A

Jalak, J.; Vaeljamaee, P. Multi-mode binding of cellobiohydrolase Cel7A from Trichoderma reesei to cellulose (2014), PLoS ONE, 9, e108181.
Organisms: Trichoderma reesei, Trichoderma reesei QM 9414
Substrates and products: 4-methylumbelliferyl beta-D-lactoside + H2O -> 4-methylumbelliferol + D-lactose [Trichoderma reesei, Trichoderma reesei QM 9414]; 4-nitrophenyl beta-D-lactoside + H2O -> 4-nitrophenol + D-lactose [Trichoderma reesei, Trichoderma reesei QM 9414]; bacterial cellulose + H2O -> ? (binding of enzyme to bacterial cellulose is only partially reversible) [Trichoderma reesei, Trichoderma reesei QM 9414]
KM: bacterial cellulose binding at low nanomolar free enzyme concentrations is exclusively active site-mediated and is consistent with Langmuir's one binding site model, strongest binding observed with non-complexed cellulases, productive binding of te enzyme to cellulose chain ends on the hydrophobic face of bacterial cellulose microfibril. With increasing free TrCel7A concentrations the isotherm gradually deviates from the Langmuir's one binding site model caused by the increasing contribution of lower affinity binding modes that included both active site-mediated binding and non-productive binding with active site free from cellulose chain. The binding of enzyme to bacterial cellulose is only partially reversible. Measurement of binding kinetics and modelling, overview [Trichoderma reesei]
Function: bacterial cellulose binding at low nanomolar free enzyme concentrations is exclusively active site-mediated and is consistent with Langmuir's one binding site model, strongest binding observed with non-complexed cellulases, productive binding of te enzyme to cellulose chain ends on the hydrophobic face of bacterial cellulose microfibril. With increasing free TrCel7A concentrations the isotherm gradually deviates from the Langmuirs one binding site model caused by the increasing contribution of lower affinity binding modes that includes both active site-mediated binding and non-productive binding with active site free from cellulose chain. The binding of enzyme to bacterial cellulose is only partially reversible [Trichoderma reesei]
Names used: Cel7A [Trichoderma reesei]; cellobiohydrolase [Trichoderma reesei]

Kern, M.; McGeehan, J.E.; Streeter, S.D.; Martin, R.N.; Besser, K.; Elias, L.; Eborall, W.; Malyon, G.P.; Payne, C.M.; Himmel, M.E.; Schnorr, K.; Beckham, G.T.; Cragg, S.M.; Bruce, N.C.; McQueen-Mason, S.J. Structural characterization of a unique marine animal family 7 cellobiohydrolase suggests a mechanism of cellulase salt tolerance (2013), Proc. Natl. Acad. Sci. USA, 110, 10189-10194.
Organisms: Limnoria quadripunctata
Protein: GH7B (D4HRL0)
Substrates and products: 4-nitrophenyl beta-D-cellobioside + H2O -> 4-nitrophenol + cellobiose (very low activity); 4-nitrophenyl beta-D-cellopentaoside + H2O -> 4-nitrophenol + beta-D-cellopentaose (best substrate); 4-nitrophenyl beta-D-cellopentaoside + H2O -> ?; 4-nitrophenyl beta-D-cellotrioside + H2O -> 4-nitrophenol + cellobiose; 4-nitrophenyl beta-D-cellotrioside + H2O -> ?; avicel + H2O -> ?; avicel + H2O -> cellobiose + ?; phosphoric acid swollen cellulose + H2O -> ?; phosphoric acid swollen cellulose + H2O -> cellobiose + D-glucose + cellotriose
Inhibitors (-): 4-nitrophenyl beta-D-cellopentaoside; cellobiose
Ki: 1.4 mM for cellobiose (pH 4.5, 30°C); 1.4 mM for 4-nitrophenyl beta-D-cellopentaoside (at pH 4.5 and 30°C)
Source tissue: gut; hepatopancreas; hepatopancreas (secretion into gut for wood degradation)
Subunits: monomer (1* 45000, SDS-PAGE)
Molecular weight: 45000 Da (gel filtration); 45000 Da (gel filtration/multiangle laser light scattering); 46500 Da (calculated)
pH optimum: 4-8 (substrate 4-nitrophenyl beta-D-cellopentaoside); 4-8 (with 4-nitrophenyl beta-D-cellopentaoside as substrate); 4-6.5 (substrate 4-nitrophenyl beta-D-cellotrioside); 4-6.5 (with 4-nitrophenyl beta-D-cellotrioside as substrate)
Temperature optimum: 30 °C (assay at)
Crystal structure: apo form at 1.6 A resolution, and three ligand bound complexes ranging from 1.9 A to 1.14 A resolution. Enzyme exhibits an extended substrate-binding motif at the tunnel entrance, which may aid in substrate acquisition and processivity. Enzyme stability and activity remain unchanged, or increase at high salt concentration; vapor diffusion method, using 0.1 M CH3CO2Na pH 4.5, 15% (w/v) PEG 6000 and 0.5 M CaCl2
Cloning: expressed in Aspergillus oryzae and Aspergillus niger; expression in Aspergillus oryzae and Aspergillus niger
Purification: Q-Trap column chromatography
Names used: CBH; Cel7B; cellobiohydrolase

Komor, R.S.; Romero, P.A.; Xie, C.B.; Arnold, F.H. Highly thermostable fungal cellobiohydrolase I (Cel7A) engineered using predictive methods (2012), Protein Eng. Des. Sel., 25, 827-833.
Organisms: Rasamsonia emersonii
Substrates and products: 4-methylumbelliferyl beta-D-lactopyranoside + H2O -> 4-methylumbelliferone + lactose; crystalline cellulose + H2O -> cellobiose
Variants: A201P (predicted from structure fold, calculation of the thermostability of the mutant); A329G (predicted from structure fold, calculation of the thermostability of the mutant); A383Y (predicted from structure fold, calculation of the thermostability of the mutant, stabilizing mutation); A383Y (the mutation increases stability and results in a 10°C increase in the optimal temperature for activity, to 65°C, and a 50% increase in total sugar production from crystalline cellulose compared to the wild type); D300K (predicted from structure fold, calculation of the thermostability of the mutant); D354V (predicted from structure fold, calculation of the thermostability of the mutant, stabilizing mutation); D354V (the mutation increases stability and results in a 10°C increase in the optimal temperature for activity, to 65°C, and a 50% increase in total sugar production from crystalline cellulose compared to the wild type); D52T (predicted from structure fold, calculation of the thermostability of the mutant); E325P (predicted from structure fold, calculation of the thermostability of the mutant); H208Y (predicted from structure fold, calculation of the thermostability of the mutant, stabilizing mutation); H208Y (the mutation increases stability and results in a 10°C increase in the optimal temperature for activity, to 65°C, and a 50% increase in total sugar production from crystalline cellulose compared to the wild type); H358K (predicted from structure fold, calculation of the thermostability of the mutant); H358R (predicted from structure fold, calculation of the thermostability of the mutant); H358V (predicted from structure fold, calculation of the thermostability of the mutant); L113M (predicted from structure fold, calculation of the thermostability of the mutant); prediction of point mutations to increase the thermostability of the enzyme, overview; N126G (predicted from structure fold, calculation of the thermostability of the mutant); N439G (predicted from structure fold, calculation of the thermostability of the mutant, the mutation results in loss of expression); N93K (predicted from structure fold, calculation of the thermostability of the mutant, increased thermotability compared to the wild-type enzyme); N93K (the mutation increases stability and results in a 10°C increase in the optimal temperature for activity, to 65°C, and a 50% increase in total sugar production from crystalline cellulose compared to the wild type); P399G (predicted from structure fold, calculation of the thermostability of the mutant); Q345M (predicted from structure fold, calculation of the thermostability of the mutant); S130T (predicted from structure fold, calculation of the thermostability of the mutant); S13P (predicted from structure fold, calculation of the thermostability of the mutant); S13P/Y60L7S324P/A383Y7Y43 (predicted from structure fold, calculation of the thermostability of the mutant, the mutant is the most thermostable variant); S222K (predicted from structure fold, calculation of the thermostability of the mutant); S324P (predicted from structure fold, calculation of the thermostability of the mutant, stabilizing mutation); S324P (the mutation increases stability and results in a 10°C increase in the optimal temperature for activity, to 65°C, and a 50% increase in total sugar production from crystalline cellulose compared to the wild type); S57D (predicted from structure fold, calculation of the thermostability of the mutant); S5T (predicted from structure fold, calculation of the thermostability of the mutant); T164K (predicted from structure fold, calculation of the thermostability of the mutant); T257 V (predicted from structure fold, calculation of the thermostability of the mutant); T257I (predicted from structure fold, calculation of the thermostability of the mutant); T257K (predicted from structure fold, calculation of the thermostability of the mutant); T273K (predicted from structure fold, calculation of the thermostability of the mutant)
Variants: T273P (predicted from structure fold, calculation of the thermostability of the mutant); T339P (predicted from structure fold, calculation of the thermostability of the mutant); T339Q (predicted from structure fold, calculation of the thermostability of the mutant); T392I (predicted from structure fold, calculation of the thermostability of the mutant, stabilizing mutation); T392I (the mutation increases stability and results in a 10°C increase in the optimal temperature for activity, to 65°C, and a 50% increase in total sugar production from crystalline cellulose compared to the wild type); T395P (predicted from structure fold, calculation of the thermostability of the mutant, the mutation results in loss of expression); T408D (predicted from structure fold, calculation of the thermostability of the mutant); T41V (predicted from structure fold, calculation of the thermostability of the mutant); V110L (predicted from structure fold, calculation of the thermostability of the mutant); V217I (predicted from structure fold, calculation of the thermostability of the mutant); V227L (predicted from structure fold, calculation of the thermostability of the mutant); V331M (predicted from structure fold, calculation of the thermostability of the mutant); V404A (predicted from structure fold, calculation of the thermostability of the mutant); Y430F (predicted from structure fold, calculation of the thermostability of the mutant, increased thermotability compared to the wild-type enzyme); Y430F (the mutation increases stability and results in a 10°C increase in the optimal temperature for activity, to 65°C, and a 50% increase in total sugar production from crystalline cellulose compared to the wild type); Y60I (predicted from structure fold, calculation of the thermostability of the mutant); Y60L (predicted from structure fold, calculation of the thermostability of the mutant, increased thermotability compared to the wild-type enzyme); Y60L (the mutation increases stability and results in a 10°C increase in the optimal temperature for activity, to 65°C, and a 50% increase in total sugar production from crystalline cellulose compared to the wild type)
Temperature optimum: 55 °C
Cloning: expressed in yeast strain YDR483W BY4742
Purification: Ni-NTA column chromatography
Names used: CBH I; Cel7A; cellobiohydrolase I